Pathway figure: Semisynthetic modifications of penitrem A (1)
Paper: Indole Diterpene Alkaloids as Novel Inhibitors of the Wnt/β-catenin Pathway in Breast Cancer Cells. Asmaa A. Sallam, et al. Eur J Med Chem. ;70:10.1016/j.ejmech.2013.09.045. PMC3884952, S1

Caption: Semisynthetic modifications of penitrem A (1). (a) Benzoyl chloride, N,N-DMAP, CH2Cl2, reflux. (b) Alkyl or aryl halide, NaH, dry DMF, room temperature, overnight. (c) m-Chloroperoxybenzoic acid (m-CPBA), CH2Cl2, room temperature, overnight. (d) Lead tetraacetate (LTA), CH2Cl2, room temperature, 6–8 hours.
